# Delta-aminolevulinic acid dehydratase (hemB, PA5243); also called ALAD, ALADH, Porphobilinogen synthase

Organism: Pseudomonas aeruginosa PAO1
General function: Involved in catalytic activity
Specific function: Catalyzes an early step in the biosynthesis of tetrapyrroles. Binds two molecules of 5-aminolevulinate per subunit, each at a distinct site, and catalyzes their condensation to form porphobilinogen

## Metabolites
5-Aminolevulinic acid; Hydrogen ion; Porphobilinogen; Water

## Gene Ontology
Function: binding; carbon-oxygen lyase activity; catalytic activity; cation binding; hydro-lyase activity; ion binding; lyase activity; metal ion binding; porphobilinogen synthase activity
Process: biosynthetic process; cellular biosynthetic process; heterocycle biosynthetic process; metabolic process; tetrapyrrole biosynthetic process